One subsystem of  (BioModels MODEL2408040001), a genome-scale metabolic model of an unnamed organism: 31 reactions and 36 genes.

reaction | equation | compartment | EC | gene rule | PMID
3-deoxy-D-arabino-heptulosonate 7-phosphate synthetase | H2O + Phosphoenolpyruvate + D-Erythrose 4-phosphate → Phosphate + 2-Dehydro-3-deoxy-D-arabino-heptonate 7-phosphate | cytoplasm | 4.1.2.15 | SCO2115 or SCO3210 | -
3-dehydroquinate synthase | 2-Dehydro-3-deoxy-D-arabino-heptonate 7-phosphate → Phosphate + 3-Dehydroquinate | cytoplasm | 4.2.3.4 | SCO1494 | -
3-dehydroquinate dehydratase, irreversible | 3-Dehydroquinate → H2O + 3-Dehydroshikimate | cytoplasm | 4.2.1.10 | SCO1961 | -
shikimate dehydrogenase | NADPH + H+ + 3-Dehydroshikimate ⇌ NADP+ + Shikimate | cytoplasm | 1.1.1.25 | SCO1498 | -
shikimate kinase | ATP + Shikimate → H+ + ADP + Shikimate 5-phosphate | cytoplasm | 2.7.1.71 | SCO1495 | -
3-phosphoshikimate 1-carboxyvinyltransferase | Phosphoenolpyruvate + Shikimate 5-phosphate ⇌ Phosphate + 5-O-(1-Carboxyvinyl)-3-phosphoshikimate | cytoplasm | 2.5.1.19 | SCO5212 or SCO6819 | -
chorismate synthase | 5-O-(1-Carboxyvinyl)-3-phosphoshikimate → Phosphate + chorismate | cytoplasm | 4.2.3.5 | SCO1496 | -
anthranilate synthase | L-Glutamine + chorismate → H+ + Pyruvate + L-Glutamate + Anthranilate | cytoplasm | 4.1.3.27 | (SCO3213 and SCO3214) or SCO2043 or SCO2117 | -
anthranilate phosphoribosyltransferase | 5-Phospho-alpha-D-ribose 1-diphosphate + Anthranilate → Diphosphate + N-(5-Phospho-D-ribosyl)anthranilate | cytoplasm | 2.4.2.18 | SCO2147 or SCO3212 | -
phosphoribosylanthranilate isomerase (irreversible) | N-(5-Phospho-D-ribosyl)anthranilate → 1-(2-Carboxyphenylamino)-1-deoxy-D-ribulose 5-phosphate | cytoplasm | 5.3.1.24 | SCO2050 | -
indole-3-glycerol-phosphate synthase | H+ + 1-(2-Carboxyphenylamino)-1-deoxy-D-ribulose 5-phosphate → H2O + CO2 + C'-(3-Indolyl)-glycerol 3-phosphate | cytoplasm | 4.1.1.48 | SCO2039 or SCO3211 | -
tryptophan synthase (indoleglycerol phosphate) | L-Serine + C'-(3-Indolyl)-glycerol 3-phosphate → H2O + Glyceraldehyde 3-phosphate + L-Tryptophan | cytoplasm | 4.2.1.20 | SCO2036 and SCO2037 | -
L-Tryptophan:oxygen 2,3-oxidoreductase (decyclizing) | O2 + L-Tryptophan → L-Formylkynurenine | cytoplasm | 1.13.11.11 | SCO3646 | -
N-Formyl-L-kynurenine amidohydrolase | H2O + L-Formylkynurenine → H+ + Formate + L-Kynurenine | cytoplasm | 3.5.1.9 | SCO3644 | -
kynureninase | H2O + L-Kynurenine → H+ + L-Alanine + Anthranilate | cytoplasm | 3.7.1.3 | SCO3645 | -
L-Formylkynurenine hydrolase | H2O + L-Formylkynurenine → H+ + L-Alanine + N-Formylanthranilate | cytoplasm | 3.7.1.3 | SCO3645 | -
N-Formylanthranilate amidohydrolase | H2O + N-Formylanthranilate → H+ + Formate + Anthranilate | cytoplasm | 3.5.1.9 | SCO3644 | -
tryptophan synthase (indoleglycerol phosphate) | C'-(3-Indolyl)-glycerol 3-phosphate → Glyceraldehyde 3-phosphate + Indole | cytoplasm | 4.2.1.20 | SCO2036 and SCO2037 | -
tryptophan synthase (indole) | L-Serine + Indole → H2O + L-Tryptophan | cytoplasm | 4.2.1.20 | SCO2036 and SCO2037 | -
phenylalanine transaminase | 2-Oxoglutarate + L-Phenylalanine ⇌ L-Glutamate + Phenylpyruvate | cytoplasm | 2.6.1.58 | SCO1859 or SCO2053 or SCO3944 or SCO4645 or SCO3658 | -
tyrosine transaminase | 2-Oxoglutarate + L-Tyrosine ⇌ L-Glutamate + 3-(4-Hydroxyphenyl)pyruvate | cytoplasm | 2.6.1.5 | SCO1859 or SCO2053 or SCO3944 or SCO4645 or SCO3658 | -
4-Hydroxyphenylpyruvate:oxygen oxidoreductase | O2 + 3-(4-Hydroxyphenyl)pyruvate → CO2 + Homogentisate | cytoplasm | 1.13.11.27 | SCO2927 | -
Homogentisate:oxygen 1,2-oxidoreductase (decyclizing) | O2 + Homogentisate → H+ + 4-Maleylacetoacetate | cytoplasm | 1.13.11.5 | SCO1715 | -
maleylacetoacetate isomerase | 4-Maleylacetoacetate → 4-Fumarylacetoacetate | cytoplasm | 5.2.1.2 | - | -
fumarylacetoacetase | H2O + 4-Fumarylacetoacetate → H+ + Fumarate + Acetoacetate | cytoplasm | 3.7.1.2 | SCO4580 | -
chorismate mutase | chorismate → Prephenate | cytoplasm | 5.4.99.5 | SCO2019 or SCO1762 | -
prephenate dehydrogenase | NAD+ + Prephenate → NADH + CO2 + 3-(4-Hydroxyphenyl)pyruvate | cytoplasm | 1.3.1.12 | SCO1761 or SCO3221 | -
prephenate dehydratase | H+ + Prephenate → H2O + CO2 + Phenylpyruvate | cytoplasm | 4.2.1.51 | SCO3962 | -
3-Hydroxy-L-kynurenine hydrolase | H2O + 3-Hydroxy-L-kynurenine → L-Alanine + 3-Hydroxyanthranilate | cytoplasm | 3.7.1.3 | SCO3645 | -
L-Phenylalanine carboxy-lyase | H+ + L-Phenylalanine → CO2 + Phenethylamine | cytoplasm | 4.1.1.28 | - | -
Phenethylamine oxidase | H2O + O2 + Phenethylamine → Ammonium + Hydrogen peroxide + Phenylacetaldehyde | cytoplasm | 1.4.3.6 | - | -

Subsystem: Tyrosine, Tryptophan, and Phenylalanine Metabolism